An enzyme class
Reactions measured:
- H2O + 4-Methylumbelliferyl-alpha-L-iduronide <-> 4-Methylumbelliferone + alpha-L-Iduronic acid
- H2O + 5-Fluoro-alpha-L-idopyranosyluronic acid fluoride <-> F- + alpha-L-Iduronic acid
- H2O + 4-Nitrophenyl-alpha-L-idopyranosiduronate <-> p-Nitrophenol + alpha-L-Iduronic acid

EC 3.2.1.76, L-iduronidase (SABIO-RK enzyme)
Other names: glycosaminoglycan alpha-L-iduronohydrolase; alpha-L-iduronidase
Class: Hydrolases > Glycosidases > Hydrolysing O-glycosyl compounds